enabled by GCN20 Scer
Organism: Saccharomyces cerevisiae S288C
Type: Gene Ontology causal activity model
Gene products: GCN20

Activities:
1. activity of GCN20 [mutant phenotype: PMID 32320318]
   is causally upstream of or within protein unfolding [mutant phenotype: PMID 32320318]